OptFlux repository model iAK692: dCMP transport via diffusion
Organism: an organism that the file does not name
2 reactions.

- dCMP [cytosol] <=> dCMP [extra_organism]. dCMPtex, no gene assigned. Closed in the default model.
Boundary reactions, extra_organism, closed by default: dCMP.